# Mitochondrial Cholesterol/Porphyrin/5-aminolevulinic acid Uptake Translocator Protein (TSPO)
Organism: Homo sapiens
Source: TCDB, family

Members (2):
TSPO, TSPO2